MNXR152752: N-acetyl-D-glucosamine 1-phosphatase (periplasm)

Reaction: N-acetyl-alpha-D-glucosamine 1-phosphate + H2O = N-acetyl-D-glucosamine + phosphate
Mass and charge balanced.
Compounds:
- N-acetyl-alpha-D-glucosamine 1-phosphate (MNXM1105798; chebi:57776), C8H14NO9P, charge -2, SMILES CC(=O)N[C@H]1[C@@H](OP(=O)([O-])[O-])O[C@H](CO)[C@@H](O)[C@@H]1O
- H2O (WATER; mnx:WATER), H2O, charge 0, SMILES [H]O[H]
- N-acetyl-D-glucosamine (MNXM1105935; chebi:506227), C8H15NO6, charge 0, SMILES CC(=O)N[C@H]1C(O)O[C@H](CO)[C@@H](O)[C@@H]1O
- phosphate (MNXM9; chebi:43474), HO4P, charge -2, SMILES [H]OP(=O)([O-])[O-]
EC numbers: 3.1.3.10 (glucose-1-phosphatase)

The same reaction in each source database:
- BiGG ACGAM1PPpp (N-acetyl-D-glucosamine 1-phosphatase (periplasm)): N-Acetyl-D-glucosamine + Phosphate = N-Acetyl-D-glucosamine 1-phosphate + H2O H2O
